# HPV E6 to IFN signaling pathway
KEGG network element N00377, Homo sapiens
Type: Pathogen

Definition:
E6 -| TYK2

Steps:
1) E6 (Alphapapillomavirus protein E6) inhibits TYK2.

Perturbants:
* K21807 (E6)  E6; HPV protein E6

Genes:
* TYK2; tyrosine kinase 2 (GeneID 7297)

Network maps:
* TLR signaling (nt06517)
* Human papillomavirus (HPV) (nt06166)

Pathways:
* Human papillomavirus infection (hsa05165)

Diseases:
* Cervical cancer (H00030)

References:
* Tummers B and Burg SH. High-risk human papillomavirus targets crossroads in immune signaling. Viruses 7:2485-506 (2015) doi:10.3390/v7052485
* Koromilas AE et al. Control of interferon signaling in human papillomavirus infection. Cytokine Growth Factor Rev 12:157-70 (2001) doi:10.1016/S1359-6101(00)00023-X
